Lgals3bp
Organism: Mus musculus
Protein name: Galectin-3-binding protein

Ligands in cell-cell communication lists:
- Lgals3 (Galectin-3): listed by Yuzwa 2016